Pathway figure: Mechanism of SAH-induced vasospasm
Paper: Vasorelaxing cell permeant phosphopeptide mimetics for subarachnoid hemorrhage. Peter J Morone, et al. Eur J Pharmacol. ;900:174038-174038. PMC8130192, F7
Possible Homo sapiens genes, matched automatically to the figure's text: GC

Caption: A. In the setting of SAH, NO, guanylate cyclase (GC), and cGMP-dependent protein kinase (PKG) are downregulated in the cerebral vasculature (A). Phosphorylation of PKG substrate VASP is decreased and hence actin-myosin interactions maintain a contractile state. Nimodipine and VASP peptide restore normal vasorelaxation by decreasing intracellular calcium channels (inhibiting thick filament myosin) and bypassing the NO-cGMP-PKG signaling pathway (leading to actin depolymerization; B).
